Searching for Novel Cdk5 Substrates in Brain by Comparative Phosphoproteomics of Wild Type and Cdk5−/− Mice
Searching for Novel Cdk5 Substrates in Brain by Comparative Phosphoproteomics of Wild Type and Cdk5−/− Mice. Erick Contreras-Vallejos, et al. PLoS One. 2014;9(3):e90363. PMC3962345, F4

A) Phosphorylation of MARCKS by Cdk5 could modulate its interaction with actin filaments leading to stabilization of actin cytoskeleton. B) Involvement of Grin1 phosphorylation by Cdk5 in actin dynamics and neurite outgrowth. GPCR stimulation activates MAPK signaling pathway with increased of Egr1 and p35 expressions and subsequent increases in Cdk5 activity, which in turn phosphorylate Grin1. Additionally, GPCR stimulation promotes neurite outgrowth possibly mediated by the phosphorylation of Grin1 by Cdk5 and Cdc42-PAK-LimK-Cofilin pathway.

Text mining of the figure suggests these Homo sapiens genes: MARCKS, CDK5, CDC42, GRIN1, EGR1
Text mining of the figure suggests these Mus musculus genes: Marcks, Cdk5, Cdc42, Grin1, Egr1
